Kinase or kinase group: FGFR3 (fibroblast growth factor receptor 3)
Species: Homo sapiens
Database: Phospho.ELM

Substrates and sites (1):
- FGFR3 (fibroblast growth factor receptor 3): Y577 LRARRPPGLDYSFDTCKPPEE; Y647 GLARDVHNLDYYKKTTNGRLP; Y648 LARDVHNLDYYKKTTNGRLPV; Y724 DKPANCTHDLYMIMRECWHAA; Y760 RVLTVTSTDEYLDLSAPFEQY; Y770 YLDLSAPFEQYSPGGQDTPSS; PMID 11294897
